One subsystem of Rienksma2014 - Genome-scale constraint-based metabolic model of M.tuberculosis (BioModels MODEL1411110000), a genome-scale metabolic model of Mycobacterium tuberculosis: 3 reactions.

1. Biomass growth in vitro
   57.03 ATP + 57 H2O + 0.0159 CoA + 0.1625 L-Glutamate + 0.1483 L-Leucine + 0.1373 L-Valine + 0.0642 L-Isoleucine + 0.0183 NAD+ + 0.0164 NADP+ + 0.0308 L-Tyrosine + 0.0351 L-Asparagine + 0.2184 L-Alanine + 0.158 Glycine + 0.0892 L-Serine + 0.1384 L-Glutamine + 0.0924 L-Proline + 0.1148 L-Arginine + 0.0317 L-Lysine + 0.0886 L-Aspartate + 0.0155 L-Cysteine + 0.001 Fe2+ + 0.025 Glycerol + 0.0343 L-Histidine + 0.0285 L-Methionine + 0.0429 L-Phenylalanine + 0.0971 Triacylglycerol + 0.0917 L-Threonine + 0.0218 L-Tryptophan + 0.0807 Ribose + 0.001 Fe3+ + 0.0168 CTP + 0.001 Reduced ferredoxin + 0.001 Oxidized ferredoxin + 0.3715 Amylose monomer + 0.2767 D-Mannose + 0.3715 D-glucan monomer + 0.0417 S-Adenosyl-L-methionine + 0.0012 Spermidine + 0.0168 GTP + 0.0155 FAD + 0.0194 dCTP + 0.0088 UTP + 0.0102 dTTP + 0.001 Tetrahydrofolate + 0.0194 dGTP + 0.0102 dATP + 0.001 Guanosine 3-diphosphate 5-triphosphate + 0.001 Siroheme + 0.0019 acyl phosphatidylinositol mannoside di-mannose + 0.0033 di-acyl phosphatidylinositol mannoside di-mannose + 0.0001 GDP-mannose + 0.0033 acyl phosphatidylinositol mannoside hexa-mannose + 0.0033 di-acyl phosphatidylinositol mannoside hexa-mannose + 0.0033 acyl phosphatidylinositol mannoside mannose + 0.0379 GDP-L-fucose + 0.0179 Mycothiol + 0.0402 C78-alpha-mycolate-PP + 0.0142 Menaquinone + 0.0012 Dihydrolipoamide + 0.0001 PENTA-METHYL-TRICONTANOYL-COA + 0.0049 Phosphatidylethanolamine + 0.0124 Cardiolipin + 0.0012 S-Methyl-5-thio-D-ribose 1-phosphate + 0.001 Heme O + 0.001 Heme A + 0.001 Molybdopterin + 0.001 Thiamin diphosphate + 0.0023 arabinogalactan-peptidoglycan large cell wall complex + 0.0529 arabinofuranose-decaprenylphosphate + 0.0628 UDP-N-acetylmuramate -> 57 ADP + 57 Orthophosphate + 0.0417 S-Adenosyl-L-homocysteine  (cytoplasm) Closed in the default model.

2. Maintenance
   ATP + H2O -> ADP + Orthophosphate  (cytoplasm)

3. Biomass growth
   57.03 ATP + 57 H2O + 0.0132 CoA + 0.1625 L-Glutamate + 0.1483 L-Leucine + 0.1373 L-Valine + 0.0642 L-Isoleucine + 0.0152 NAD+ + 0.0136 NADP+ + 0.0308 L-Tyrosine + 0.0351 L-Asparagine + 0.2184 L-Alanine + 0.158 Glycine + 0.0892 L-Serine + 0.1384 L-Glutamine + 0.0924 L-Proline + 0.1148 L-Arginine + 0.0317 L-Lysine + 0.0886 L-Aspartate + 0.0155 L-Cysteine + 0.0008 Fe2+ + 0.0184 Glycerol + 0.0343 L-Histidine + 0.0285 L-Methionine + 0.0429 L-Phenylalanine + 0.0713 Triacylglycerol + 0.0917 L-Threonine + 0.0183 alpha,alpha-Trehalose 6-phosphate + 0.0218 L-Tryptophan + 0.0511 Ribose + 0.4661 D-Glucose + 0.0003 Mycobactin with malonyl group + 0.0003 Mycobactin with octadecenoyl group + 0.0003 Mycobactin with octadecanoyl group + 0.0008 Fe3+ + 0.0168 CTP + 0.0008 Reduced ferredoxin + 0.0008 Oxidized ferredoxin + 0.0064 hydroxyphthioceranoyl-CoA + 0.0064 sulfolipid-1 + 0.2352 Amylose monomer + 0.1752 D-Mannose + 0.2352 D-glucan monomer + 0.0347 S-Adenosyl-L-methionine + 0.0035 Spermidine + 0.0222 FMN + 0.0168 GTP + 0.0129 FAD + 0.0194 dCTP + 0.0088 UTP + 0.0102 dTTP + 0.0008 Tetrahydrofolate + 0.0194 dGTP + 0.0102 dATP + 0.0008 Guanosine 3-diphosphate 5-triphosphate + 0.0008 Siroheme + 0.0014 acyl phosphatidylinositol mannoside di-mannose + 0.0024 di-acyl phosphatidylinositol mannoside di-mannose + 0.0001 GDP-mannose + 0.0024 acyl phosphatidylinositol mannoside hexa-mannose + 0.0024 di-acyl phosphatidylinositol mannoside hexa-mannose + 0.0024 acyl phosphatidylinositol mannoside mannose + 0.024 GDP-L-fucose + 0.0131 Mycothiol + 0.0295 alpha,alpha-Trehalose 6-mycolate + 0.0256 D-Mannosyl-1-phosphoundecaprenol + 0.0295 C78-alpha-mycolate-PP + 0.0118 Menaquinone + 0.001 Dihydrolipoamide + 0.0001 PENTA-METHYL-TRICONTANOYL-COA + 0.0001 Mycolipanoate + 0.0004 Mycolipenoate + 0.0002 Mycolipdienoate + 0.0036 Phosphatidylethanolamine + 0.0091 Cardiolipin + 0.0008 phthiodiocerol dimycocerosate DIMA membrane associated + 0.0008 phthiodiolone dimycocerosate DIMB membrane associated + 0.003 Phenol-phthiodiocerol dimycocerosate PHDIMA membrane associated + 0.003 Phenol-phthiodiolone dimycocerosate PHDIMB membrane associated + 0.0035 S-Methyl-5-thio-D-ribose 1-phosphate + 0.0008 Heme O + 0.0008 Heme A + 0.0008 Molybdopterin + 0.0008 Thiamin diphosphate + 0.0017 arabinogalactan-peptidoglycan large cell wall complex + 0.0388 arabinofuranose-decaprenylphosphate + 0.0397 UDP-N-acetylmuramate -> 57 ADP + 57 Orthophosphate + 0.0347 S-Adenosyl-L-homocysteine  (cytoplasm)

Subsystem: Biomass and Maintenance